UDP-alpha-D-glucose:(E)-omega-(methylthio)alkyl-thiohydroximate S-beta-D-glucosyltransferase
KEGG reaction R12045

Equation:
UDP-glucose + (E)-omega-(Methylthio)alkyl-thiohydroximate <=> UDP + Aliphatic desulfoglucosinolate

Compounds:
* UDP (C00015, C9H14N2O12P2)
* UDP-glucose (C00029, C15H24N2O17P2)
* (E)-omega-(Methylthio)alkyl-thiohydroximate (C21871, C4H9NOS2(CH2)n)
* Aliphatic desulfoglucosinolate (C21872, C10H19NO6S2(CH2)n)

Substrate-product pairs:
* (E)-omega-(Methylthio)alkyl-thiohydroximate / Aliphatic desulfoglucosinolate (RC00882)

Enzymes:
* N-hydroxythioamide S-beta-glucosyltransferase (EC 2.4.1.195)
